MNXR168230: reaction in the MetaNetX namespace

Reaction: 2 NADH + 2 H(+) + tetracenomycin A2 + 2 O2 = tetracenomycin C + 2 NAD(+) + H2O
Mass and charge balanced.
Compounds:
- NADH (MNXM10; chebi:57945), C21H27N7O14P2, charge -2, SMILES NC(=O)C1=CN([C@@H]2O[C@H](COP(=O)([O-])OP(=O)([O-])OC[C@H]3O[C@@H](N4C=NC5=C4N=CN=C5N)[C@H](O)[C@@H]3O)[C@@H](O)[C@H]2O)C=CC1
- H(+) (MNXM1; mnx:PROTON), H, charge 1, SMILES [H+]
- tetracenomycin A2 (MNXM5942; chebi:32197), C23H18O8, charge 0, SMILES COC(=O)C1=C(OC)C=C2C=C3C(=O)C4=C(C(=O)C3=C(O)C2=C1C)C(O)=CC(OC)=C4
- O2 (MNXM735438; chebi:15379), O2, charge 0, SMILES O=O
- tetracenomycin C (MNXM1367247; chebi:9470), C23H20O11, charge 0, SMILES COC(=O)C1=C(OC)C=C2C=C3C(=O)[C@@]4(O)[C@H](O)C(OC)=CC(=O)[C@@]4(O)C(=O)C3=C(O)C2=C1C
- NAD(+) (MNXM8; chebi:57540), C21H26N7O14P2, charge -1, SMILES NC(=O)C1=CC=C[N+]([C@@H]2O[C@H](COP(=O)([O-])OP(=O)([O-])OC[C@H]3O[C@@H](N4C=NC5=C4N=CN=C5N)[C@H](O)[C@@H]3O)[C@@H](O)[C@H]2O)=C1
- H2O (WATER; mnx:WATER), H2O, charge 0, SMILES [H]O[H]

The same reaction in each source database:
- Rhea 42824: tetracenomycin A2 + 2 NADH + 2 O2 + 2 H(+) = tetracenomycin C + 2 NAD(+) + H2O
